Type: antibody

Targets:
- ICOS (CD278) (antibody, binding; pKd 9.0; monkey)
- ICOS (CD278) [ICOS] (antibody, binding; pKd 8.9; human)

Ligand: feladilimab